Methanol
Rodentia, Comparative Toxicogenomics Database, MeSH D000432

Interactions in context:
- CAT protein results in increased metabolism of Methanol (PMID 20510256, 23207165)
